Endocytosis
Type: phenotype
Organism: Homo sapiens
Identifier: SIGNOR-PH123

Curated causal relations that act on it:
- ACTB (Actin, cytoplasmic 1) up-regulates Endocytosis (phenotype) (indirect).
  Evidence (PMID 19121306; Homo sapiens, HEK-293 cell): However, we did detect WAFL binding to bothWIP and actin by immunoprecipitation (Fig. 4). In conclusion, we propose a model whereby WAFL associates toendocytic vesicles by its coiled-coil domain and is involved in actin-based movement of early endosomes via WIP and binding to actin.
- AP-2 complex (complex: AP2A2, AP2S1, AP2B1, AP2M1) up-regulates Endocytosis (phenotype) (indirect).
  Evidence (PMID 15496985; Rattus norvegicus, brain): Intersectins 1 and 2, epsin2, NECAP and sorting nexin9 were identified as α‐appendage ligands in mass spectrometry of these samples
- AP-2/clathrin vescicle (complex: 1-phosphatidyl-1D-myo-inositol 4,5-bisphosphate, CLTA, CLTB, CLTCL1, CLTC, AP-2 complex) up-regulates Endocytosis (phenotype) (indirect).
  Evidence (PMID 24130457): AP-2 is the core-organizing element in clathrin-mediated endocytosis. During the formation of clathrin-coated vesicles, clathrin and endocytic accessory proteins interact with AP-2 in a temporally and spatially controlled manner
- ARF6 (ADP-ribosylation factor 6) up-regulates Endocytosis (phenotype) (indirect).
  Evidence (PMID 14973189): ADP-ribosylation factors (ARF) are 20-kDa GTPases of the ras superfamily that regulate vesicular transport in eukaryotic cells. There are three classes of ARFs: class I (ARF1–3), which function in endoplasmic reticulum-Golgi trafficking; the much less studied class II (ARF4–5); and class III (ARF6), with significant roles in endocytotic pathways and cytoskeletal dynamics near the cell surface
- MYO1E (Unconventional myosin-Ie) up-regulates Endocytosis (phenotype) (indirect).
  Evidence (PMID 17257598; Rattus norvegicus, brain): We describe binding of two PRD-containing endocytic proteins, dynamin and synaptojanin-1, to the SH3 domain of Myo1E. This interaction was detected both in vitro, using pull-downs of purified proteins, and in vivo, using immunoprecipitation of protein complexes from synapse-enriched brain extract and immunolocalization of Myo1E and dynamin. Our observation of the interaction between human Myo1E and endocytic proteins suggests that this longtailed myosin may play a role in clathrin-dependent endocytosis.Interaction between Myo1E SH3 domain and PRD-containing endocytic proteins may promote recruitment of Myo1E to clathrin-coated structures since an inactivating mutation in the SH3 domain reduced Myo1E localization to clathrin-containing puncta.
- SH3GL1 (Endophilin-A2) up-regulates Endocytosis (phenotype) (indirect).
  Evidence (PMID 25517094; Homo sapiens): Endocytosis is required for internalization of micronutrients and turnover of membrane components. Endophilin has been assigned as a component of clathrin-mediated endocytosis.
- SH3GL2 (Endophilin-A1) up-regulates Endocytosis (phenotype) (indirect).
  Evidence (PMID 25517094; Homo sapiens): Endocytosis is required for internalization of micronutrients and turnover of membrane components. Endophilin has been assigned as a component of clathrin-mediated endocytosis.
- SH3GL3 (Endophilin-A3) up-regulates Endocytosis (phenotype) (indirect).
  Evidence (PMID 25517094; Homo sapiens): Endocytosis is required for internalization of micronutrients and turnover of membrane components. Endophilin has been assigned as a component of clathrin-mediated endocytosis.
- SH3GLB1 (Endophilin-B1) up-regulates Endocytosis (phenotype) (indirect).
  Evidence (PMID 25517094; Homo sapiens): Endocytosis is required for internalization of micronutrients and turnover of membrane components. Endophilin has been assigned as a component of clathrin-mediated endocytosis.
- SH3GLB2 (Endophilin-B2) up-regulates Endocytosis (phenotype) (indirect).
  Evidence (PMID 25517094; Homo sapiens): Endocytosis is required for internalization of micronutrients and turnover of membrane components. Endophilin has been assigned as a component of clathrin-mediated endocytosis.
- WIPF1 (WAS/WASL-interacting protein family member 1) up-regulates Endocytosis (phenotype) (indirect).
  Evidence (PMID 19121306; Homo sapiens): However, we did detect WAFL binding to bothWIP and actin by immunoprecipitation (Fig. 4). In conclusion, we propose a model whereby WAFL associates toendocytic vesicles by its coiled-coil domain and is involved in actin-based movement of early endosomes via WIP and binding to actin.